Organism: Arabidopsis thaliana
Source: AraCyc PMN 17

Steps:
1. H2O + L-arginine <=> urea + L-ornithine (EC 3.5.3.1)
   enzyme: arginase, encoded by ARGAH2 (AT4G08870); located in chloroplast; evidence: PMID 28716421. Note: Arabidopsis genome has two copies of arginase, ARGAH1 and ARGAH2. Co-transformation of ARGAH1 or ARGAH2 with the Arabidopsis arginine decarboxylase ACD2 was able to complement a yeast putrescine mutant. Further more, agmatinase activity at low substrate concentration was detected in ARGAH2 in an in vitro enzyme assay. Both ARGAH2 and ACD2 were shown to locate in the chloroplast. The two genes were co-expressed under stress conditions such as drought, oxidative stress, wounding, and methyl jasmonate treatments.
   enzyme: arginase, encoded by ARGAH1 (AT4G08900); evidence: PMID 7770544. Note: A Arabidopsis thaliana cDNA clone was recovered by complementation of an arginase deficient yeast mutant. The isolates of the complemented mutant produced urea in the presence of L-arginine, indicating that the ariginase was present. This enzyme catalyzes the conversion of arginine to ornithine and it occurs as a single copy in the Arabidopsis thaliana genome [PMID 7770544].
2. L-ornithine + H+ => putrescine + CO2 (EC 4.1.1.17)
   no enzyme is linked to this step in the database

Genes (2): ARGAH2, ARGAH1

This is the pathway putrescine biosynthesis III

Identifier: PWY-46
Pathway class: Putrescine Biosynthesis
Part of: superpathway of putrescine biosynthesis; superpathway of polyamine biosynthesis II
Linked pathways: putrescine -> spermidine biosynthesis I
References: PMID 4908781, 7929015, 7492339, 11535806, 3157043, 11537482, 4370496, 6421528, 6800359

Summary:
Supporting evidence for this pathway in Arabidopsis thaliana col: This pathway is on the list of Accept-If-Predicted Pathways (AIPP) generated for the COMET project, which includes pathways that are present widely throughout the plant kingdom. The AIPP list contains pathways that are automatically accepted if they are predicted for any plant species database. However, AIPP pathways are not automatically imported into databases if they are not predicted by the Pathologic program. Summary from MetaCyc: General Backround The polyamines (the most common of which are putrescine, spermidine, and spermine) are a group of positively charged organic polycations that are involved in many biological processes, including binding to nucleic acids, stabilizing membranes, and stimulating several enzymes [PMID 4873311, 3157043, 2185470, 1409623]. While it is clear that polyamines are essential for normal cell growth, we still do not fully understand their specific molecular functions in vivo [PMID 3157043]. putrescine and spermidine are found in all life forms, and spermine is found mostly in eukaryotes. Putrescine can be formed either directly from L-ornithine by ornithine decarboxylase (ODC) (see putrescine biosynthesis III) or indirectly from L-arginine by arginine decarboxylase (ADC) (see putrescine biosynthesis I and putrescine biosynthesis II). While the ODC pathway was considered the only mammalian pathway for polyamine biosynthesis, recently the presence of the ADC pathway in mammals has been demonstrated [PMID 11804860, 14738999]. In higher plants the presence of both pathways has been known for some time [PMID 11537482]. In bacteria, both pathways are common, and are often found side by side in the same organism [PMID 3157043]. About This Pathway In the ODC pathway putrescine is generated in a single reaction from L-ornithine by the enzyme ornithine decarboxylase. L-ornithine can be decarboxylated into putrescine for two purposes - either anabolically, for the generation of putrescine as a polyamine on its own, or as a precursor of spermidine, or catabolically, as a carbon and nitrogen source. Catabolic L-ornithine degradation is illustrated in the pathway superpathway of ornithine degradation. Enteric bacteria possess two forms of ornithine decarboxylase, a biosynthetic (or constitutive) form (for example, ornithine decarboxylase, biosynthetic), apparently present in all strains of Escherichia coli, and a biodegradative (or inducible) form (for example, ornithine decarboxylase, degradative), which is present in only some strains of Escherichia coli [PMID 3157043, 1939141]. Other organisms, such as Pseudomonas aeruginosa appear to have only a single ornithine decarboxylase, which is regulated in a complex manner to ensure proper expression for both polyamine biosynthesis and catabolism. Biosynthetic ornithine decarboxylase is inhibited by both putrescine and spermidine, and is activated by GTP and other nucleotides [PMID 4370496]. A synthetic compound, difluoromethylornithine, is a very potent mechanism-based (suicide) irreversible inhibitor of most ornithine decarboxylases, which has attracted much attention [PMID 6421528]. Interestingly, the Escherichia coli enzyme is completely immune to this inhibitor [PMID 6800359]. The formation of putrescine by the catalytic action of ornithine decarboxylase in Saccharomyces cerevisiae has been determined utilizing null mutants of the encoding gene (Δspe1) which are unable to grow but can be rescued by addition of polyamines to the growth medium [PMID 7929015, 7492339]. The regulation of the ornithine decarboxylase activity in yeast has been proposed to occur via an antizyme-like mechanism which controls the degradation of the enzyme [PMID 11535806].
